Rad51 (MGI:MGI:97890)
GO-CAM causal activity model. Organism: Mus musculus.

Annotated activities:
- Rad51 has ATP binding [sequence orthology: PMID 16428451]
- Rad51 has chromatin binding [direct assay: PMID 24108124]
- Rad51 acts causally upstream of or within cellular response to hydroxyurea [mutant phenotype: PMID 22778135]
- Rad51 acts causally upstream of or within regulation of protein phosphorylation [mutant phenotype: PMID 22778135]
- Rad51 acts causally upstream of or within double-strand break repair via homologous recombination [sequence orthology: PMID 16428451]
- Rad51 acts causally upstream of or within telomere organization [mutant phenotype: PMID 22778135]
- Rad51 acts causally upstream of or within chromosome organization involved in meiotic cell cycle [mutant phenotype: PMID 22778135]
- Rad51 acts causally upstream of or within meiotic cell cycle [direct assay: PMID 10809667]
- Rad51 acts causally upstream of or within cellular response to alkaloid [mutant phenotype: PMID 22778135]
- Rad51 acts causally upstream of or within replication-born double-strand break repair via sister chromatid exchange [mutant phenotype: PMID 22778135]
- Rad51 acts causally upstream of or within replication fork processing [mutant phenotype: PMID 22778135]
- Rad51 has protein binding; input Brca2 [physical interaction: PMID 12893777]
- Rad51 has protein binding; input Mnd1 [physical interaction: PMID 11591653]
- Rad51 has single-stranded DNA binding [direct assay: PMID 22778135]
Other statements:
- Rad51 (located in condensed chromosome (part of oocyte)) [direct assay: PMID 17291760]
- Rad51 (located in condensed chromosome (part of primary spermatocyte)) [direct assay: PMID 17291760]
- Rad51 (located in condensed chromosome) [direct assay: PMID 12913077]
- Rad51 (located in condensed nuclear chromosome (part of oocyte)) [direct assay: PMID 22164254]
- Rad51 (located in condensed nuclear chromosome (part of spermatocyte)) [direct assay: PMID 20551173]
- Rad51 (located in condensed nuclear chromosome) [direct assay: PMID 14668445]
- Rad51 (located in lateral element (part of spermatocyte)) [direct assay: PMID 21743440]
- Rad51 (located in lateral element) [direct assay: PMID 18694567]
- Rad51 (located in nucleus (part of spermatocyte)) [direct assay: PMID 23133398]
- Rad51 (located in nucleus) [direct assay: PMID 24108124]
- Rad51 (located in site of double-strand break) [sequence orthology: PMID 24550317]